Causal activity model. Organism: Saccharomyces cerevisiae S288C.

1. activity of YOL013W-A [no data found: GO_REF:0000015]
   occurs in: cellular_component [GO_REF:0000015]
   part of: biological_process [GO_REF:0000015]

Gene products: YOL013W-A

Model: enabled by YOL013W-A Scer